triple functional domain protein
KEGG ortholog K08810
Symbol: TRIO
EC: 2.7.11.1

Pathways:
IgSF CAM signaling (map04517)

Diseases:
Autosomal dominant intellectual developmental disorder (H00773)

Functional classification:
KEGG Orthology (KO) > Brite Hierarchies > Protein families: metabolism > Protein kinases
KEGG Orthology (KO) > Brite Hierarchies > Protein families: genetic information processing > Membrane trafficking
Enzymes > 2. Transferases > 2.7  Transferring phosphorus-containing groups > 2.7.11  Protein-serine/threonine kinases > 2.7.11.1  non-specific serine/threonine protein kinase
Protein kinases > Serine/threonine kinases: CAMK group > Trio family [OT]
Membrane trafficking > Others > Rho GTPase associated proteins > Rho guanine nucleotide exchange factors (GEFs)

Genes in model organisms:
Homo sapiens (human): TRIO
Mus musculus (house mouse): Trio
Caenorhabditis elegans (nematode): unc-73
Rattus norvegicus (rat): Trio
Danio rerio (zebrafish): triob, trioa

Cross-references:
GO: 0005085

References:
Debant A et al. The multidomain protein Trio binds the LAR transmembrane tyrosine phosphatase, contains a protein kinase domain, and has separate rac-specific and rho-specific guanine nucleotide exchange factor domains. Proc Natl Acad Sci U S A 93:5466-71 (1996) PMID:8643598
